Type: complex
Organism: Homo sapiens

Targets:
1. [this complex] up-regulates the activity of A6/b1 integrin (complex) by binding. PMID 12123670

Regulator: Laminin-8
Identifier: SIGNOR-C181
Members: LAMB1, LAMC1, LAMA4